Relations of Homo sapiens CEP164 in PhosphoSitePlus, through Pathway Commons

CEP164 has its phosphorylation controlled by ATR [PMID 18283122].